Sec61alpha-CollagenIV-Hsp47 complex
Mus musculus, CORUM

Sec61a may form complexes with Hsp47 and other ER proteins during the constitutive synthesis of collagen IV by F9 cells after retinoic acid treatment.

Functions: intracellular protein transport; protein targeting; protein transport; protein complex assembly; endoplasmic reticulum
Purification: coimmunoprecipitation
Reference: PMID 12532224

Subunits (3):
- Sec61a1 (SEC61 translocon subunit alpha 1): Protein transport protein Sec61 subunit alpha isoform 1
- Serpinh1 (serine (or cysteine) peptidase inhibitor, clade H, member 1): Serpin H1 
- Col4a1 (collagen, type IV, alpha 1): Collagen alpha-1
